ATF4 (Homo sapiens): relations recorded in Comparative Toxicogenomics Database
Pathway Commons computed the links between genes from records about chemicals. Many just mean that two genes share a chemical or a treatment in the cited papers.

ATF4 changes the state of CASP3 [PMID 27323860]; CASP9 [PMID 27323860]; HPRT1 [PMID 17938202]; TK1 [PMID 17938202].
ATF4 controls expression of APEX1 [PMID 17938202]; ATG5 [PMID 37976928]; BECN1 [PMID 37976928]; CASP3 [PMID 32569804]; CASP9 [PMID 32569804]; DDIT3 [PMID 10958673, 21601561, 22802018, 27323860, 30025493, 32506763]; DDIT4 [PMID 21601561, 37976928]; HK2 [PMID 32569804, 36640941]; LDHA [PMID 32569804, 36640941]; MAP1LC3B [PMID 30025493, 32397857, 37976928]; PKM [PMID 32569804, 36640941]; PMAIP1 [PMID 20022965]; PSEN1 [PMID 22115781]; SLC2A1 [PMID 32569804, 36640941]; SLC30A10 [PMID 28688763]; SLC38A2 [PMID 22215663]; SQSTM1 [PMID 37976928]; TNFRSF10B [PMID 32506763]; TRIB3 [PMID 15775988, 15781252, 18285520, 20110263, 20361218, 27526673 and 2 more]; VEGFA [PMID 15788408].
ATF4 has its expression controlled by CYP2D6 [PMID 36083301]; DNM1L [PMID 37748667]; EGF [PMID 24057571]; EIF2A; EIF2AK3 [PMID 27323860, 31891755, 32397857, 37956312]; EPO [PMID 23690448]; EZR [PMID 27137931]; MAPK1 [PMID 28988120]; MAPK3 [PMID 28988120]; MYC [PMID 30266318]; NAT10 [PMID 35877022]; NR4A1 [PMID 24515801]; NUPR1 [PMID 16616335, 20022965]; NUS1 [PMID 33812996]; SIRT7 [PMID 34272796].
ATF4 has its state changed by ABCC1 [PMID 12485947, 12504668, 15498506, 15561710, 15845416, 19053318 and 1 more]; ABCG2 [PMID 20332504, 24515801]; AKR7A2 [PMID 22001351, 24515801]; AQP7 [PMID 11972053, 32406909]; AQP9 [PMID 11972053, 19341753, 32406909]; AS3MT [PMID 28537708, 32406909]; ATP7B [PMID 24368744, 24515801]; BGN [PMID 24515801, 35234341]; BMI1 [PMID 21445297, 24515801]; CTSL [PMID 23968587, 32406909]; CXCL8 [PMID 24515801, 28238931]; CYP1A1 [PMID 24515801, 35395335]; CYP1A2 [PMID 24515801, 31102647]; CYP2C19 [PMID 24515801, 31102647]; CYP2D6 [PMID 24515801, 31102647]; CYP2E1 [PMID 10573527, 24515801]; CYP3A4 [PMID 24515801, 25451576, 27485346, 31102647]; CYP3A5 [PMID 24515801, 26302866]; DEK [PMID 24515801, 28558019]; EPO [PMID 22013135, 24515801]; GCLC [PMID 11673643, 12504668, 16599007, 17724089, 18556457, 21728338 and 2 more]; GCLM [PMID 12975258, 17724089, 24515801, 32715377]; GSK3B [PMID 24515801, 25246272]; GSS [PMID 18487201, 24515801]; GSTA1 [PMID 16890185, 24515801].
ATF4 has its state changed by GSTM1 [PMID 21925487, 24515801, 25420021]; GSTO1 [PMID 16930657, 32406909]; HMOX1 [PMID 15602829, 24515801]; IL1B [PMID 10802230, 24515801]; INS [PMID 24515801, 26739624]; KEAP1 [PMID 21972102, 24515801]; KLF4 [PMID 21833590, 24515801]; MIR384 [PMID 26864693]; MPO [PMID 24515801, 31288001]; MYC [PMID 12226097, 24515801]; NFE2L2 [PMID 11287661, 19608619, 20124447, 22546375, 24211276, 24515801 and 3 more]; NNMT [PMID 24515801, 31909875]; NQO1 [PMID 19608619, 21034357, 24515801]; NR4A1; OTUB1 [PMID 24515801, 35234341]; PARK7 [PMID 18331584, 24515801]; PDGFRB [PMID 24515801, 29857117]; PNP [PMID 12928150, 19248796, 32406909]; PON1 [PMID 20079818, 24515801]; PON3 [PMID 20079818, 24515801]; PTMA [PMID 19442654, 24515801]; RFK [PMID 21308351, 24515801]; SLC39A2 [PMID 18385089, 24515801]; SLC7A11 [PMID 24515801, 35234341]; SLCO1B1 [PMID 16479312, 24515801, 32406909].
ATF4 has its state changed by SNCA [PMID 24515801, 27026137, 27424009]; SOD2 [PMID 15130278, 24515801]; TGFB1 [PMID 11260395, 14732287, 24515801, 34769192]; TNF [PMID 9535218, 10802230, 20626112, 24515801, 27793764]; TP53 [PMID 12967322, 24515801]; TYR [PMID 20685355, 24515801].
ATF4 is affected by (+)-catechin [PMID 15465739]; (-)-citrinin [PMID 21844328]; (-)-epigallocatechin 3-gallate [PMID 22079256]; 1-naphthyl isothiocyanate [PMID 27344345]; 17beta-hydroxy-5alpha-androstan-3-one [PMID 23405127]; 2,3,7,8-tetrachlorodibenzodioxine [PMID 21570461, 22574217, 24058054, 29704546]; 2,3-dimethoxynaphthalene-1,4-dione [PMID 21703327]; 2-hydroxylinoleic acid [PMID 32397857]; 3-chloropropane-1,2-diol [PMID 33651226]; 4-hydroxyphenyl retinamide [PMID 16671099, 17353921, 20022965]; 4-phenylbutyric acid [PMID 27470132, 27484784, 27634458, 28063906, 28844859, 28988120 and 7 more]; 5-fluorouracil [PMID 29879413]; 7,9-dihydro-1H-purine-2,6,8(3H)-trione [PMID 21703327]; Alisol B [PMID 20197400]; Arsenic Trioxide [PMID 23892647, 27638049, 29266867]; CGP 52608 [PMID 28238834]; CH-223191 [PMID 29704546]; Chitosamine [PMID 30602124, 33812996]; Copper [PMID 30911355]; Dasatinib [PMID 29266867]; Delta(9)-tetrahydrocannabinol [PMID 16616335, 16818650, 21542829, 29691375, 31054322]; Dithiothreitol [PMID 27226639]; FR900359 [PMID 37730182]; Galactose [PMID 29427785]; Glucosamine [PMID 30602124, 33812996].
ATF4 is affected by Glucose [PMID 29427785, 31022492]; Glyphosate [PMID 31295307, 36584959]; Gold [PMID 28433809]; L-BMAA [PMID 29098664]; L-cysteine [PMID 23741617]; L-methionine [PMID 23741617]; L-serine [PMID 29098664]; LY294002 [PMID 24057571]; Lactic Acid [PMID 30851411]; N(alpha)-methyl-L-tryptophan [PMID 31054353]; N-acetyl-L-cysteine [PMID 15788408, 19722195, 21266191, 25568320, 27634458, 27816613 and 4 more]; N-benzyloxycarbonyl-L-leucyl-L-leucyl-L-leucinal [PMID 14604972, 17912641, 23593480, 31806706]; N-methyl-4-phenylpyridinium [PMID 12486162, 24810058, 25234470, 28688763, 28801915]; NORCANTHARIDIN [PMID 34272796]; Nodularin [PMID 27061667]; Nonidet P-40 [PMID 26552463]; Pachymic acid [PMID 35524978]; Pendulone [PMID 35288263]; PhIP [PMID 20702593]; Pitavastatin [PMID 37956312]; Resveratrol [PMID 24224909]; S-(1,2-dichlorovinyl)-L-cysteine [PMID 33725128]; SB-239063 [PMID 33309543]; SR 144528 [PMID 31054322]; Selenium [PMID 19244175].
ATF4 is affected by T-2 toxin [PMID 34637808, 34673134]; Tiron [PMID 15509775]; XAV939 [PMID 37748667]; Zinc deficiency [PMID 18593933]; acetic acid [2-[[(5-nitro-2-thiazolyl)amino]-oxomethyl]phenyl] ester [PMID 19664635]; acetylsalicylic acid [PMID 15928584]; acrolein [PMID 18951912]; acrylamide [PMID 27634458, 33421551]; actinomycin D [PMID 20022965]; all-trans-retinal [PMID 25331497]; amiodarone [PMID 21292685, 28962527, 34259586, 35641671, 36586010]; antimycin A [PMID 33512557]; arsenite(3-) [PMID 14604972, 18226606, 20589738, 22959463, 32406909, 32443253]; atazanavir sulfate [PMID 32152650]; atrazine [PMID 22378314]; avermectin [PMID 33381906]; azoxystrobin [PMID 33512557]; bathocuproine disulfonic acid [PMID 15477007]; benzo[a]pyrene [PMID 20624995, 21569818, 22228805, 27901495, 35641671]; benzo[a]pyrene diol epoxide I [PMID 19150397]; bepridil [PMID 21292685]; bisphenol A [PMID 20678512, 30903817]; bongkrekic acid [PMID 29427785]; boric acid [PMID 25425213, 27587023]; bortezomib [PMID 15509775, 16928686, 20022965].
ATF4 is affected by brefeldin A [PMID 24865413, 27358234, 32397857]; busulfan [PMID 35641671]; cadmium atom [PMID 33891997, 37261864, 37300854]; cadmium dichloride [PMID 16759985, 20600546, 21809093, 24057571, 25596134, 30796460 and 1 more]; cadmium sulfate [PMID 18654764]; camptothecin [PMID 30266318]; cantharidin [PMID 35398186]; capsaicin [PMID 18533110, 19139269, 20925121]; carbamazepine [PMID 24752500]; carboxy-PTIO [PMID 21703327]; cerium [PMID 35641671]; chelator [PMID 30911355]; chenodeoxycholic acid [PMID 32152650]; chloroacetaldehyde [PMID 25596134]; chloropicrin [PMID 26352163]; chlorpromazine [PMID 27344345]; chromium(6+) [PMID 30690063]; cibenzoline [PMID 21292685]; cidofovir anhydrous [PMID 25596134]; cisplatin [PMID 25596134, 30871063]; clodronic acid [PMID 25596134]; cobalt dichloride [PMID 18654764]; copper(II) sulfate [PMID 19549813]; crocidolite asbestos [PMID 17331233, 25757056]; curcumin [PMID 36640941].
ATF4 is affected by cycloheximide [PMID 18533110, 24057571]; cyclosporin A [PMID 23958496, 24973091, 25596134, 27344345, 32152650, 33631201 and 1 more]; cylindrospermopsin [PMID 24921660]; deguelin [PMID 33512557]; deoxycholic acid [PMID 32152650]; diclofenac [PMID 24752500, 27313093]; dihydrocapsaicin [PMID 19139269]; dihydroceramide [PMID 32397857]; dimethylarsinic acid [PMID 16122865, 23221991]; dioxygen [PMID 14604972, 25596134, 27103661]; disodium selenite [PMID 34520753]; diuron [PMID 35967413]; dorsomorphin [PMID 35524978]; doxorubicin [PMID 16298333]; ethanol [PMID 24224909, 28119953, 29432896]; fangchinoline [PMID 28754437]; fenofibrate [PMID 25596134]; fenpyroximate [PMID 33512557]; flavokawain B [PMID 30025493]; fluoride salt [PMID 20709135]; fumonisin B1 [PMID 31891755]; geraniol [PMID 30141137]; glutaraldehyde [PMID 28236482]; glutathione [PMID 24515801, 30266318]; glycochenodeoxycholic acid [PMID 32152650].
ATF4 is affected by glycocholic acid [PMID 32152650]; glycodeoxycholic acid [PMID 32152650]; graphene oxide [PMID 33973267]; helenalin [PMID 23123298]; hydrogen peroxide [PMID 12419474]; hydroquinone [PMID 15452088, 24053669]; ibuprofen [PMID 25596134]; ifosfamide [PMID 25596134]; ionomycin [PMID 15477007]; ivermectin [PMID 28942281]; lead(II) chloride [PMID 18654764]; leflunomide [PMID 28988120, 29427785]; linsidomine [PMID 21703327]; lipopolysaccharide [PMID 19675143]; lithium chloride [PMID 15711924]; methamphetamine [PMID 19564919, 27323860]; methylmercury chloride [PMID 28001369]; mitomycin C [PMID 12760830]; nefazodone [PMID 27613715, 32152650]; nelfinavir [PMID 22935518]; niclosamide [PMID 26917416]; ochratoxin A [PMID 30559759, 33465424]; orlistat [PMID 17283163]; oxycodone [PMID 26377394]; p-Coumaric acid [PMID 29879413].
ATF4 is affected by p-coumaric acid [PMID 29879413]; paclitaxel [PMID 34272796]; paracetamol [PMID 11264010, 21420995, 29067470, 32479839, 33387578]; paraquat [PMID 21371552, 32680482, 34097952, 35641671]; perfluorobutyric acid [PMID 36251517]; perfluorononanoic acid [PMID 32588087]; perfluorooctane-1-sulfonic acid [PMID 36864359]; perfluorooctanoic acid [PMID 32578922, 36251517, 36864359, 37044272]; perhexiline [PMID 36083301]; phenobarbital [PMID 19159669]; phorbol 13-acetate 12-myristate [PMID 15477007]; picoxystrobin [PMID 33512557]; piroxicam [PMID 21858171]; pitavastatin [PMID 37956312]; poly(ethylene imine) [PMID 28433809]; potassium chromate [PMID 22079256]; potassium dichromate [PMID 32569804, 36473502]; progesterone [PMID 18037150]; psoralen [PMID 31364909]; pyrazinecarboxamide [PMID 28063906]; pyrimidifen [PMID 33512557]; pyrrolidine dithiocarbamate [PMID 15477007]; quercetin [PMID 22115781]; rifampicin [PMID 24638036, 27470132]; rimonabant [PMID 31054322].
ATF4 is affected by rotenone [PMID 12486162, 19233273, 23186747, 24810058, 26864693, 29955902 and 4 more]; salubrinal [PMID 21809093, 23690448, 25950987, 31022492, 34673134]; sertraline [PMID 24865413]; silver molecular entity [PMID 29306025]; sirolimus [PMID 24057571]; sodium arsenite [PMID 12606582, 12760830, 15788408, 16014739, 16330322, 17645694 and 8 more]; sodium dichromate [PMID 12760830, 22155349, 22561333]; sorafenib [PMID 21601561]; sulindac [PMID 11906190]; sunitinib [PMID 31533062]; tebufenpyrad [PMID 33512557]; thapsigargin [PMID 16298333, 17283163, 20022965, 20589738, 22378314, 23383089 and 11 more]; thifluzamide [PMID 33512557]; thymoquinone [PMID 29981725]; toosendanin [PMID 36801351]; triclocarban [PMID 30592132]; triclosan [PMID 34681664]; trimethylamine N-oxide [PMID 25568320]; tunicamycin [PMID 14604972, 22001960, 22115781, 22378314, 22959463, 22959925 and 18 more]; urethane [PMID 28818685]; ursodeoxycholic acid [PMID 24312631]; usnic acid [PMID 25870318]; withaferin A [PMID 21266191]; xylitol [PMID 32275922]; zinc dichloride [PMID 18947441].
ATF4 is affected by zoledronic acid [PMID 24714768].
ATF4 is in a complex with AKT1; ATG4B; G3BP1; HMGA2; PMAIP1; RORA; VEGFA.